MNXR174180: ms-dNK

Reaction: ATP (MNXM3) + Deoxy-Ribonucleosides (MNXM507651) = ADP (MNXM40333) + Deoxy-Ribonucleoside-Monophosphates (MNXM507649)
Not balanced or not checked.
EC numbers: 2.7.1.145 (deoxynucleoside kinase)

The same reaction in each source database:
- ModelSEED rxn17665 (ms-dNK; 2.7.1.145-RXN.c; ATP:deoxynucleoside 5'-phosphotransferase; D. melanogaster deoxynucleoside kinase; Dm-dNK; deoxynucleoside kinase; multifunctional deoxynucleoside kinase; multispecific deoxynucleoside kinase; multisubstrate deoxyribonucleoside kinase): ATP + Deoxy-Ribonucleosides = ADP + H+ + Deoxy-Ribonucleoside-Monophosphates
